SLAIN1 (Homo sapiens): relations recorded in Comparative Toxicogenomics Database
Gene-to-gene relations here were derived automatically, often by joining two papers through a shared chemical. They need not mean that one gene acts on the other.

SLAIN1 has its expression controlled by NOG [PMID 27188386]; TGFB1 [PMID 30165855].
SLAIN1 is affected by 17beta-estradiol [PMID 30165855]; 4,4'-sulfonyldiphenol [PMID 31601247]; Arsenic Trioxide [PMID 26705709]; Copper [PMID 20971185]; aflatoxin B1 [PMID 27153756]; aflatoxin M1 [PMID 30928695]; all-trans-retinoic acid [PMID 16788091, 33167477]; aristolochic acid A [PMID 33212167]; cadmium atom [PMID 35301059]; crocidolite asbestos [PMID 29523930]; cyclosporin A [PMID 20106945]; dorsomorphin [PMID 27188386]; doxorubicin [PMID 29803840]; formaldehyde [PMID 23649840]; gallic acid [PMID 34408198]; methyl methanesulfonate [PMID 23649840]; paracetamol [PMID 26690555, 33387578]; phenylmercury acetate [PMID 26272509, 27188386]; potassium chromate [PMID 22714537]; progesterone [PMID 21540246]; sodium arsenite [PMID 34032870]; sunitinib [PMID 31533062]; temozolomide [PMID 31758290]; trichostatin A [PMID 24935251, 26272509, 27188386]; valproic acid [PMID 25979313, 29154799].